MNXR113043: (2E,6E)-farnesyl-diphosphate diphospho-lyase [cyclising, (-)-drimenol-forming]

Reaction: diphosphate + (5S,9S,10S)-drim-7-en-11-ol = (2E,6E)-farnesyl diphosphate + H2O
Mass and charge balanced.
Compounds:
- diphosphate (MNXM11; chebi:33019), HO7P2, charge -3, SMILES [H]OP(=O)([O-])OP(=O)([O-])[O-]
- (5S,9S,10S)-drim-7-en-11-ol (MNXM5139; chebi:61148), C15H26O, charge 0, SMILES CC1=CC[C@H]2C(C)(C)CCC[C@]2(C)[C@H]1CO
- (2E,6E)-farnesyl diphosphate (MNXM1363833; chebi:175763), C15H25O7P2, charge -3, SMILES CC(C)=CCC/C(C)=C/CC/C(C)=C/COP(=O)([O-])OP(=O)([O-])[O-]
- H2O (WATER; mnx:WATER), H2O, charge 0, SMILES [H]O[H]
EC numbers: 3.1.7.7 (Transferred entry: 4.2.3.194); 4.2.3.194 ((-)-drimenol synthase)

The same reaction in each source database:
- KEGG R09628 ((2E,6E)-farnesyl-diphosphate diphospho-lyase [cyclising, (-)-drimenol-forming]): trans,trans-Farnesyl diphosphate + H2O <=> (-)-Drimenol + Diphosphate
- MetaCyc RXN-11900: (2E,6E)-farnesyl diphosphate + H2O => drimenol + diphosphate
- Rhea 28290: (2E,6E)-farnesyl diphosphate + H2O = (5S,9S,10S)-drim-7-en-11-ol + diphosphate
- ModelSEED rxn16470 ((2E,6E)-farnesyl-diphosphate diphosphohydrolase (drimenol-forming); R09628; drimenol cyclase; farnesyl pyrophosphate:drimenol cyclase): H2O + Farnesyldiphosphate = PPi + H+ + Drimenol
